ALCTT (cpd00668) in ModelSEED biochemistry

formula C5H7O4, charge -1, mass 131.0; SMILES CC(=O)C(C)(O)C(=O)[O-]; InChIKey NMDWGEGFJUBKLB-UHFFFAOYSA-M

Synonyms: 2-Acetolactate; 2-aceto-lactate; 2-acetolactate; 2-acetyllactate anion; 2-acetyllactate(1-); 2-hydroxy-2-methyl-3-oxobutanoate; S-2-Acetolactate

KEGG C00900; ChEBI 57774; BiGG alac__S

Formed in:
- 2 Pyruvate + H+ => CO2 + ALCTT (rxn00003, EC 2.2.1.6)
- H+ [outside] + ALCTT [outside] <=> H+ [inside] + ALCTT [inside] (rxn10438)
- ALCTT [inside] <=> ALCTT [outside] (rxn11320)
Consumed in:
- H+ + ALCTT => CO2 + ACTN (rxn02113, EC 4.1.1.5)
- TPP + ALCTT <=> Pyruvate + 2-Hydroxyethyl-ThPP (rxn02185, EC 2.2.1.6)
- NADPH + H+ + ALCTT <=> NADP + 2,3-Dihydroxy-isovalerate (rxn02186, EC 1.1.1.86)
- ALCTT <=> 2-Oxo-3-hydroxyisovalerate (rxn02187, EC 5.4.99.3)
- NADPH + ALCTT <=> NADP + 2,3-dihydroxy-3-isovalerate (rxn11031)
- O2 + ALCTT <=> CO2 + DTYL (rxn11219)
- NADPH + ALCTT => NADP + H+ + 2-Oxo-3-hydroxyisovalerate (rxn13008)
- NADPH + H+ + ALCTT <=> NADP + DIOH-ISOVALERATE (rxn30594)